Organism: Homo sapiens

Regulation collected from pathway and interaction resources:
1. SMARCB1 (SWI/SNF-related matrix-associated actin-dependent regulator of chromatin subfamily B member 1) activates [this gene product] [HINT, SIGNOR; PMID 30108113, 31759698, 33961781, 34591612, 35271311, 10078207]
2. ATM (Serine-protein kinase ATM) acts on [this gene product] [SPIKE; PMID 17525332]
3. CREB1 (Cyclic AMP-responsive element-binding protein 1) activates [this gene product] [SPIKE; PMID 20864035]
4. PRKDC (DNA-dependent protein kinase catalytic subunit) acts on [this gene product] [SPIKE; PMID 20068231]
5. AR (Androgen receptor) induces transcription of [this gene product] [ARACNe-GTEx, DoRothEA-A, DoRothEA-reviews, HTRIdb, RegNetwork, TRED, DoRothEA confidence A; PMID 17721441, 20610535]
6. CEBPA (CCAAT/enhancer-binding protein alpha) induces transcription of [this gene product] [HOCOMOCO, JASPAR, NTNU.Curated, PAZAR, ReMap, DoRothEA confidence B; PMID 18082132]
7. FOXP3 (Forkhead box protein P3) regulates transcription of [this gene product] [HTRIdb; PMID 20554955]
8. GATA2 (Endothelial transcription factor GATA-2) represses transcription of [this gene product] [ExTRI, NTNU.Curated, PAZAR, DoRothEA confidence D; PMID 18082132]
9. GATA3 (Trans-acting T-cell-specific transcription factor GATA-3) induces transcription of [this gene product] [NTNU.Curated, PAZAR, DoRothEA confidence D; PMID 18082132]
10. Transcription factors without a cited paper, each regulates transcription of [this gene product]: ESR1 [PAZAR, RegNetwork, TRED, DoRothEA confidence A]; RARA [JASPAR, ReMap, RegNetwork, TRED, DoRothEA confidence B]; RARG [HOCOMOCO, RegNetwork, TRED, DoRothEA confidence C]
11. hsa-miR-199a* targets the mRNA of [this gene product] [miRTarBase; PMID 21189327]
12. hsa-miR-199a-5p targets the mRNA of [this gene product] [miRTarBase; PMID 21189327]
13. Binding partners, no direction known: ACTL6B [HPRD, SPIKE; PMID 12437990, 17145710]; ARID1A [BioGRID, HINT, IntAct, SPIKE; PMID 11318604, 12200431, 34591612, 35271311, 17145710]; ARID1B [HINT, HPRD, IntAct, SPIKE; PMID 12200431, 36950384, 17145710]; BRCA1 [HPRD, SPIKE; PMID 15034933]; CEBPA [HINT, InnateDB, Wang; PMID 16452305, 19054766]; CEBPB [BioGRID, HINT, Wang; PMID 17257825, 10619021, 15044620]; KHDRBS1 [DIP, HPRD, SPIKE; PMID 16341228, 17145710]; MECP2 [BioGRID, HPRD, Lit-BM-17, SPIKE; PMID 20093853, 15696166, 17145710]; NR3C1 [HPRD, Lit-BM-17; PMID 8223438, 17043312, 20195357]; PRPF6 [HPRD, SPIKE; PMID 16341228, 17145710]; RB1 [ELM, LMPID, Wang; PMID 35716663, 8657132, 9326598]; SMARCE1 [HINT, InnateDB, Wang; PMID 16135788, 33961781, 35271311]; SS18 [HINT, HPRD, Lit-BM-17; PMID 14603256, 33961781, 10072425, 11734557, 11274403, 22439931, 26186194]

Intercellular roles and location: extracellular, intracellular, receptor

Target: SMARCA2
Identifier: P51531
Protein name: SWI/SNF-related matrix-associated actin-dependent regulator of chromatin subfamily A member 2